EC 3.1.99.B5: endonuclease SSO2001 (BRENDA)
Reaction: endonuclease specifically digesting double-stranded oligonucleotides and preferably cleaving at G:C pairs
Class: Hydrolases > Acting on ester bonds > 3.1.99.B5 endonuclease SSO2001
Synonyms: SSO2001